Ptpn2: innate immunity interactions
Curated in InnateDB. Organism: Mus musculus.

- Phosphorylation of Stat5b by Ptpn2 (dephosphorylation; Ptpn2 as enzyme, Stat5b as enzyme target). dephosphorylation reaction, fibroblast, kidney, PMID 11773439
- Phosphorylation of Stat5a by Ptpn2 (dephosphorylation; Ptpn2 as enzyme, Stat5a as enzyme target). dephosphorylation reaction, fibroblast, kidney, PMID 11773439
- Ptpn2 interacts with Cebpd (physical association; Ptpn2 dna). chromatin immunoprecipitation array, macrophage, bone marrow, PMID 19270711
- Ptpn2 physically interacts with Stat5a (physical interaction). anti tag coimmunoprecipitation, fibroblast, kidney, PMID 11773439
- Ptpn2 physically interacts with Stat5b (physical interaction). anti tag coimmunoprecipitation, fibroblast, kidney, PMID 11773439